Reaction: H2O + p-Nitrophenol alpha-D-xylopyranoside <-> alpha-D-Xylose + p-Nitrophenol (SABIO-RK)

Bacteroides ovatus: alpha-D-xyloside xylohydrolase (EC 3.2.1.177), BACOVA_02646 (A7LXT0). Source: A discrete genetic locus confers xyloglucan metabolism in select human gut Bacteroidetes (PMID 24463512).
  H2O + p-Nitrophenol alpha-D-xylopyranoside => p-Nitrophenol + alpha-D-Xylose; rate law Michaelis-Menten; recombinant; pH 6, 37 °C; Km(p-Nitrophenol alpha-D-xylopyranoside) 0.0077 ± 0.000273 M, kcat/Km(p-Nitrophenol alpha-D-xylopyranoside) 210 M^-1 s^-1, concentration(p-Nitrophenol alpha-D-xylopyranoside) 0 to 0.01 M, concentration(unknown compound) 2e-07 to 2e-06 M, kcat 1.6 ± 0.031 s^-1
Escherichia coli: Hydrolysing O-glycosyl compounds (EC 3.2.1), yicI (P31434). Source: Mechanistic and structural analysis of a family 31 alpha-glycosidase and its glycosyl-enzyme intermediate (PMID 15501829).
  p-Nitrophenol alpha-D-xylopyranoside + H2O => alpha-D-Xylose + p-Nitrophenol; rate law Reversible Michaelis-Menten; pH 7, 37 °C; kcat/Km(p-Nitrophenol alpha-D-xylopyranoside) 180 M^-1 s^-1, kcat 0.13 ± 0.01 s^-1, Km(p-Nitrophenol alpha-D-xylopyranoside) 0.00071 ± 4e-05 M